Olfr884 (MGI:MGI:3030718)
GO-CAM causal activity model. Organism: Mus musculus.

Annotated activities:
- Or8b37 acts causally upstream of or within sensory perception of smell [PMID 14611657]
- Or8b37 acts causally upstream of or within G protein-coupled receptor signaling pathway [PMID 14611657]
- Or8b37 has olfactory receptor activity [PMID 14611657]
Other statements:
- Or8b37 (located in membrane) [PMID 14611657]